GabR regulon
Burkholderia sp. 383, RegPrecise 3

Biological process: Gamma-aminobutyrate utilization
Effector: Gamma-aminobutyric acid
Regulator family: GntR/MocR
Regulator locus tag: Bcep18194_B0281, Bcep18194_B2171
Regulog: GabR - Burkholderia
Regulator type: Transcription factor
Size: 6 genes in 2 operons
Method: comparative genomics reconstruction; positions are relative to the first gene's start codon

Regulated operons:
- gbtA-gbtD-gbtB-gbtC. Site: GTGGTCC-(16)-ATGGTTC-(9)-GAACCGT at -107 (score 11.7). Genes: gbtA (Bcep18194_B2170): Predicted gamma-aminobutyrate ABC transporter, ATP-binding component; gbtD (Bcep18194_B2169): Predicted gamma-aminobutyrate ABC transporter, periplasmic binding protein; gbtB (Bcep18194_B2168): Predicted gamma-aminobutyrate ABC transporter, permease component; gbtC (Bcep18194_B2167): Predicted gamma-aminobutyrate ABC transporter, permease component.
- gabT-gabD. Site: TTGGCTC-(16)-ATGGCTC-(9)-GAGCCAA at -118 (score 11.9). Genes: gabT (Bcep18194_B0280): Gamma-aminobutyrate:alpha-ketoglutarate aminotransferase (EC 2.6.1.19); gabD (Bcep18194_B0279): Succinate-semialdehyde dehydrogenase [NADP+] (EC 1.2.1.16).
